MNXR110425: R06655

Reaction: PD116740 = 19-hydroxy-8-O-methyltetrangulol
Not balanced or not checked.

The same reaction in each source database:
- KEGG R06655: 19-Hydroxy-8-O-methyltetrangulol <=> PD116740
- ModelSEED rxn04490 (R06655): 19-Hydroxy-8-O-methyltetrangulol = PD116740
